preuroporphyrinogen(8-) (Homo sapiens): relations recorded in Recon X
The pairs below are inferred automatically from reactions and complexes. Any citations are for those, not for the pair itself.

preuroporphyrinogen(8-) is produced from porphobilinogen(1-) [PMID 2875434, 7354069, 12773194].
preuroporphyrinogen(8-) is used to produce uroporphyrinogen III(8-) [PMID 3174619, 3805019, 7592565].